Organism: Trypanosoma brucei gambiense (strain MHOM/CI/86/DAL972)

Sub-pathway: protein N(6)-(lipoyl)lysine from octanoyl-[acyl-carrier-protein]
Step 2 of 2: Lipoyl synthase, mitochondrial, gene TbgDal_X18270, UniProt D0A0G6, EC 2.8.1.8
  [[Fe-S] cluster scaffold protein carrying a second [4Fe-4S](2+) cluster] + N(6)-octanoyl-L-lysyl-[protein] + 2 oxidized [2Fe-2S]-[ferredoxin] + 2 S-adenosyl-L-methionine + 4 H(+) = [[Fe-S] cluster scaffold protein] + N(6)-[(R)-dihydrolipoyl]-L-lysyl-[protein] + 4 Fe(3+) + 2 hydrogen sulfide + 2 5'-deoxyadenosine + 2 L-methionine + 2 reduced [2Fe-2S]-[ferredoxin] [RHEA:16585]
  Cofactors: [4Fe-4S] cluster
  Location: Mitochondrion
  Evidence for the pathway: by sequence model

Pathway: protein lipoylation via endogenous pathway (protein modification) in Trypanosoma brucei gambiense (strain MHOM/CI/86/DAL972).
